References for The Synthetic Delivery M13 Phage (SDM13P) Family (TC 1.D.318)
============================================================

Chen, X., L. Lei, J. Yan, X. Wang, L. Li, Q. Liu, Y. Wang, T. Chen, J. Shao, L. Yu, Z. Li, L. Zhu, L. Wang, and B. Liu. (2025). Bifunctional Phage Particles Augment CD40 Activation and Enhance Lymph Node-Targeted Delivery of Personalized Neoantigen Vaccines. ACS Nano 19: 6955-6976.
Lai, Y.C., Z. Liu, and I.A. Chen. (2021). Encapsulation of ribozymes inside model protocells leads to faster evolutionary adaptation. Proc. Natl. Acad. Sci. USA 118:.
Peng, H. and I.A. Chen. (2021). Phage engineering and the evolutionary arms race. Curr Opin Biotechnol 68: 23-29.
Peng, H., R.E. Borg, L.P. Dow, B.L. Pruitt, and I.A. Chen. (2020). Controlled phage therapy by photothermal ablation of specific bacterial species using gold nanorods targeted by chimeric phages. Proc. Natl. Acad. Sci. USA 117: 1951-1961.